Data on one enzyme class from the literature (BRENDA)
Natural substrates and products in Haloarcula hispanica: mesaconate + succinyl-CoA -> 2-methylfumaryl-CoA + succinate (the enzyme is involved in the methylaspartate cycle) [Borjian 2017]
Substrates and products in Haloarcula hispanica: acrylate + succinyl-CoA -> ? + succinate (low activity) [Borjian 2017]; glutarate + succinyl-CoA -> ? + succinate (low activity) [Borjian 2017]; itaconate + succinyl-CoA -> ? + succinate (low activity) [Borjian 2017]; mesaconate + succinyl-CoA -> 2-methylfumaryl-CoA + succinate (whereas the enzyme is highly specific for succinyl-CoA as a CoA-donor, it can activate other carboxylic acids, i.e., methylsuccinate, itaconate, acrylate, and glutarate) [Borjian 2017]; methylsuccinate + succinyl-CoA -> ? + succinate (high activity, not a natural substrate) [Borjian 2017]
Metals and ions in Haloarcula hispanica: KCl (the enzyme is dependent on the presence of KCl and shows highest activity at 4 M KCl) [Borjian 2017]; no requirement for divalent cations [Borjian 2017]
Inhibitors (-) in Haloarcula hispanica: CaCl2 (5 mM, 5% inhibition) [Borjian 2017]; CoCl2 (5 mM, 10% inhibition) [Borjian 2017]; MgCl2 (5 mM, 7% inhibition) [Borjian 2017]; MnCl2 (5 mM, 24% inhibition) [Borjian 2017]; no inhibition by EDTA [Borjian 2017]; NiCl2 (5 mM, 5% inhibition) [Borjian 2017]
KM in Haloarcula hispanica: 0.6 mM for Methylsuccinate (37°C, pH 7.8, 1 mM succinyl-CoA) [Borjian 2017]; 1.3 mM for mesaconate (37°C, pH 7.8, 1 mM succinyl-CoA) [Borjian 2017]; 2.8 mM for succinyl-CoA (37°C, pH 7.8) [Borjian 2017]; 2.9 mM for Methylsuccinate (37°C, pH 7.8, 5 mM succinyl-CoA) [Borjian 2017]; 7.1 mM for mesaconate (37°C, pH 7.8, 5 mM succinyl-CoA) [Borjian 2017]; 39.3 mM for Acrylate (37°C, pH 7.8) [Borjian 2017]; 40.9 mM for Glutarate (37°C, pH 7.8) [Borjian 2017]
kcat in Haloarcula hispanica: 12.2 s-1 for succinyl-CoA (37°C, pH 7.8) [Borjian 2017]; 12.2 s-1 for mesaconate (37°C, pH 7.8) [Borjian 2017]
kcat/KM in Haloarcula hispanica: 0.12 mM-1 s-1 for Acrylate (37°C, pH 7.8) [Borjian 2017]; 0.32 mM-1 s-1 for Glutarate (37°C, pH 7.8) [Borjian 2017]; 4.6 mM-1 s-1 for mesaconate (37°C, pH 7.8, 5 mM succinyl-CoA) [Borjian 2017]; 9.1 mM-1 s-1 for Methylsuccinate (37°C, pH 7.8, 5 mM succinyl-CoA) [Borjian 2017]; 9.8 mM-1 s-1 for mesaconate (37°C, pH 7.8, 1 mM succinyl-CoA) [Borjian 2017]; 12.4 mM-1 s-1 for Methylsuccinate (37°C, pH 7.8, 1 mM succinyl-CoA) [Borjian 2017]; 17.8 mM-1 s-1 for succinyl-CoA (37°C, pH 7.8) [Borjian 2017]
Specific activity in Haloarcula hispanica: 16.9 µmol/min/mg (37°C, pH 7.8) [Borjian 2017]
Function in Haloarcula hispanica: evolution (the mct gene is mainly transmitted vertically among haloarchaea) [Borjian 2017]; metabolism (the enzyme catalyzes a reaction in the methylaspartate cycle) [Borjian 2017]
Subunits in Haloarcula hispanica: homodimer (2 * 48000, SDS-PAGE) [Borjian 2017]
Molecular weight in Haloarcula hispanica: 71000 Da (gel filtration) [Borjian 2017]
pH optimum in Haloarcula hispanica: 7.8 (assay at) [Borjian 2017]
Temperature optimum in Haloarcula hispanica: 37 °C (assay at) [Borjian 2017]
pI in Haloarcula hispanica: 4.3 (calculated from sequence) [Borjian 2017]
Cloning in Haloarcula hispanica: Haloferax volcanii strain H1209 is used for the heterologous expression of the Haloarcula hispanica proteins [Borjian 2017]

Enzyme: EC 2.8.3.26: succinyl-CoA:mesaconate CoA transferase.
BRENDA pathways: methylaspartate cycle
MetaCyc pathways: methylaspartate cycle
Protein in Haloarcula hispanica: mct (G0HQ31) [Borjian 2017]
Names used in Haloarcula hispanica: MCT [Borjian 2017]; mesaconate:succinyl-CoA CoA transferase [Borjian 2017]

References:
[Borjian 2017] Borjian, F.; Johnsen, U.; Schoenheit, P.; Berg, I.A. Succinyl-CoA mesaconate CoA-transferase and mesaconyl-CoA hydratase, enzymes of the methylaspartate cycle in Haloarcula hispanica (2017), Front. Microbiol., 8, 1683 .